Slc25a4: innate immunity interactions
Curated in InnateDB. Organism: Mus musculus.

Complex of 291 interactors (physical association; G3bp1 rna, Mug1 rna, Sepsecs rna, Kif24 rna, Rtn3 rna, Tmem210 rna, Bpifb5 rna, Bcas1 rna, Mamld1 rna, 4933411K16Rik rna, Mfge8 rna, Tead3 rna, Cope rna, P4htm rna, Dnttip1 rna, Rab11fip2 rna, Dnajc10 rna, Src rna, Fbxo28 rna, Fstl4 rna, Mrpl15 rna, Zc3h10 rna, Mob3b rna, Mt4 rna, Bdkrb1 rna, Hmox1 rna, 6030452D12Rik rna, Ubr3 rna, Ikbke rna, Ctnna1 rna, Dcaf7 rna, Kndc1 rna, Camk1g rna, Dcaf5 rna, Hira rna, Ranbp2 rna, Kpnb1 rna, Mink1 rna, BC025446 rna, 1700019G17Rik rna, Ddx17 rna, Taar9 rna, Pgf rna, Mapk8ip2 rna, Rps2 rna, Slc25a4 rna, Chid1 rna, Slc25a1 rna, Pycrl rna, Tmprss3 rna, Gm6460 rna, Draxin rna, Tnxb rna, Fus rna, Rangap1 rna, Stk17b rna, Gtpbp6 rna, Fgfr4 rna, Miox rna, 2310061C15Rik rna, Tnrc6c rna, Nlrc5 rna, Epn1 rna, Dlst rna, Neu1 rna, Asb13 rna, Rere rna, Luc7l2 rna, Srsf1 rna, Ccnc rna, Ebf4 rna, Chd4 rna, Mknk2 rna, Hadh rna, Scarf2 rna, 2310036O22Rik rna, Acsf2 rna, Cxcr4 rna, Ddi2 rna, Mtch2 rna, Zfp692 rna, Ifngr2 rna, March6 rna, Rundc3a rna, Snhg3 rna, Kpna2 rna, Sox15 rna, BC005537 rna, Hdac10 rna, Pcsk7 rna, Npm3 rna, Pfkl rna, Gabarap rna, Serpina10 rna, Ddx51 rna, Sdk2 rna, Csnk1g2 rna, Pi4ka rna, Rnf115 rna, Sumo3 rna, Gnpat rna, Masp2 rna, Tbrg4 rna, Vamp2 rna, Sdf2l1 rna, Alg9 rna, Cth rna, Parvg rna, Tssk5 rna, Sh3rf1 rna, Zranb2 rna, Sec24c rna, Recql5 rna, Psmd6 rna, Parl rna, Rsl24d1 rna, Rnf5 rna, Mdn1 rna, Rab4b rna, Rexo1 rna, Thumpd3 rna, Atp13a2 rna, Pou2af1 rna, Timm23 rna, Chd3 rna, Tmbim6 rna, Ifrd2 rna, Srsf5 rna, Gnas rna, Smg5 rna, Hnrnpab rna, Mal rna, Pex19 rna, Srpr rna, Rnf4 rna, Olfr1163 rna, Traf2 rna, Bap1 rna, Aspa rna, Shisa5 rna, Acaca rna, Ddx50 rna, Olfr684 rna, Rbx1 rna, Coq6 rna, Dtnb rna, Eif4g1 rna, Morc2a rna, Opn5 rna, Anapc2 rna, Lrrc33 rna, Rabggtb rna, Pdia6 rna, Tcf3 rna, Glt8d1 rna, Wdr61 rna, Inhbb rna, Adnp2 rna, Ilf3 rna, Ubp1 rna, Ranbp3 rna, R3hdm1 rna, Mcm7 rna, Xrn2 rna, Hiat1 rna, Mcm4 rna, Pa2g4 rna, P2rx4 rna, Dand5 rna, Slc29a1 rna, Elovl1 rna, Ccna2 rna, Rbm38 rna, Dtymk rna, Appbp2 rna, ORF61 rna, Mef2d rna, Mkrn1 rna, Tkt rna, Ddx49 rna, Dgkz rna, Amy1 rna, Nat10 rna, Ankzf1 rna, Cabin1 rna, Ptp4a2 rna, Lactb2 rna, Pml rna, Imp3 rna, Polr2d rna, Bst2 rna, Emd rna, 2010204K13Rik rna, D4Wsu53e rna, Lrrc71 rna, Rcl1 rna, Arhgap23 rna, Ahcy rna, Bhlhe40 rna, Cyb5r1 rna, Bag3 rna, Ivns1abp rna, Lphn1 rna, Ak2 rna, Spcs3 rna, Tug1 rna, Nedd8 rna, B4galt1 rna, Pitpnm2 rna, 2410001C21Rik rna, Actc1 rna, Rasal1 rna, Rnf123 rna, TDPOZ1 rna, 1300001I01Rik rna, Xrcc6bp1 rna, Rer1 rna, Cyb5b rna, Pcnp rna, Stmn1 rna, Nup62 rna, Gna11 rna, Ncapd2 rna, Dpp7 rna, Vipas39 rna, Arfgap1 rna, Cd72 rna, Mll2 rna, Klhdc2 rna, Mll3 rna, Rmnd1 rna, 2810008D09Rik rna, Wdr77 rna, Slc35c2 rna, Tlk2 rna, Pdcd6 rna, Irf3 rna, Rgl2 rna, Rrnad1 rna, Clk1 rna, BC005624 rna, Zcchc17 rna, Fermt3 rna, Dync1li1 rna, Ing4 rna, Ace rna, Mettl22 rna, Tef rna, Dnaja3 rna, Pafah1b3 rna, Pdcd11 rna, Atp2a1 rna, Sall1 rna, Ctsa rna, Atg4d rna, Rbm6 rna, Slc25a12 rna, Psmb7 rna, Dctn2 rna, Ino80 rna, Chtop rna, Fbxl3 rna, Bmi1 rna, Csnk1d rna, Arl1 rna, Clcn4-2 rna, Tuba3a rna, Oxct1 rna, Trim25 rna, Tbc1d23 rna, Pnp rna, Mbtd1 rna, Trim11 rna, Akt3 rna, Kif1c rna, Prpsap1 rna, Smap2 rna, Larp1 rna, Olfr456 rna, Supt4h1 rna, Spata2 rna, Uhrf1bp1l rna, Sae1 rna). rna immunoprecipitation, B cell, spleen, PMID 23553835